Candidate Homo sapiens genes, from OCR of the figure and alias matching: APC, CD28, ZAP70, IL2
Candidate Mus musculus genes, from OCR of the figure and alias matching: Apc, Cd28, Zap70, Il2

Caption: PD-1 signaling. PD-1 contains two tyrosine-based signaling motifs in the cytoplasmic domain: an immunoreceptor tyrosine-based inhibitory motif (ITIM) and an ITSM. Upon engagement by PD-L1 or PD-L2, PD-1 is phosphorylated at both tyrosine residues. Phosphorylated ITSM recruits SHP-1 and SHP-2 that dephosphorylate effector molecules such as ZAP70 and PI3K activated by TCR and CD28 signaling. As a result, PD-1 signaling inhibits T-cell proliferation, survival, cytokine production, protein synthesis, and glucose metabolism.
Paper: Reinvigorating Exhausted T Cells by Blockade of the PD-1 Pathway. Junghwa Lee, et al. For Immunopathol Dis Therap. ;6(1-2):7-17. PMC5341794, F1
Pathway figure: PD-1 signaling
